Organism: Homo sapiens
Source: kinase.com, subfamily

Members (5):
ACVR2A, ACVR2B, AMHR2, BMPR2, TGFBR2

Category: Type2